MNXR173382: 1-O-trans-Cinnamoyl-beta-D-glucopyranose:alcohol O-cinnamoyltransferase

Reaction: beta-D-glucose (MNXM1364060) + Alkyl cinnamate (MNXM735269) = 1-O-(trans-cinnamoyl)-beta-D-glucose (MNXM1616) + Alcohol (MNXM730847)
Not balanced or not checked.
Compounds:
- beta-D-glucose (MNXM1364060; chebi:15903), C6H12O6, charge 0, SMILES OC[C@H]1O[C@@H](O)[C@H](O)[C@@H](O)[C@@H]1O
- Alkyl cinnamate (MNXM735269; keggC:C06357), C9H7O2*, charge 0, SMILES [*]OC(=O)/C=C/C1=CC=CC=C1
- 1-O-(trans-cinnamoyl)-beta-D-glucose (MNXM1616; chebi:16279), C15H18O7, charge 0, SMILES O=C(/C=C/C1=CC=CC=C1)O[C@@H]1O[C@H](CO)[C@@H](O)[C@H](O)[C@H]1O
- Alcohol (MNXM730847; seedM:cpd00057), HO*, charge 0, SMILES [*]O[H]
EC numbers: 2.3.1.152 (alcohol O-cinnamoyltransferase)

The same reaction in each source database:
- ModelSEED rxn15464 (1-O-trans-Cinnamoyl-beta-D-glucopyranose:alcohol O-cinnamoyltransferase; R04411): Alcohol + trans-Cinnamoyl beta-D-glucoside = beta-D-Glucose + Alkyl cinnamate
